Proposed schematic model of METTL14 in TLR4-mediated innate immunity and promoting CSFV replication
Classical swine fever virus non-structural protein 5B hijacks host METTL14-mediated m6A modification to counteract host antiviral immune response. Jing Chen, et al. PLoS Pathog. 2024 Mar;20(3). PMC11006178, F12

(1) CSFV nonstructural protein NS5B hijacks HRD1 to inhibit its ubiquitination modification of METTL14. (2) During CSFV infection, upregulated METTL14 mediates the m6A modification in TLR4 mRNA and (3) recruits YTHDF2 that recognizes and affects the modified TLR4 mRNA decay, ultimately leading to a reduction in TLR4 protein expression, (4) followed by the inhibition of NF-κB signaling pathway

Possible Homo sapiens genes, matched automatically to the figure's text: METTL14, YTHDF2, TLR4
